Organism: Homo sapiens

Regulation collected from pathway and interaction resources:
CDK2 (Cyclin-dependent kinase 2) acts on [this gene product] [HPRD, NetworKIN, PhosphoSite, iPTMnet, phosphoELM; PMID 17570479, 15302935, 17287340, 18079698, 19276368, 19664995, 20164059, 24117733, 27281782, 27875297]
PPM1D (Protein phosphatase 1D) inhibits [this gene product] [DEPOD, SIGNOR, SPIKE; PMID 15327777, 15870257, 16189514]
GSK3B (Glycogen synthase kinase-3 beta) inhibits [this gene product] [NetworKIN, PhosphoSite, SIGNOR, iPTMnet; PMID 17570479, 27875297]
CCNA2+CDK2 complex activates [this gene product] [SIGNOR; PMID 18079698]
CCNB1+CDK1 complex activates [this gene product] [SIGNOR; PMID 18079698]
CCND1+CDK4 complex activates [this gene product] [SIGNOR; PMID 18079698]
CCNE2+CDK2 complex activates [this gene product] [SIGNOR; PMID 18079698]
CRBN+CUL4A+DDB1+RBX1 complex inhibits [this gene product] [SIGNOR; PMID 20870715]
GSK3A (Glycogen synthase kinase-3 alpha) inhibits [this gene product] [PhosphoSite, SIGNOR, iPTMnet; PMID 27875297]
Signalling regulators without a cited paper, each acts on [this gene product]: CDK1 [HPRD, PhosphoSite, iPTMnet, phosphoELM]
E2F1 (Transcription factor E2F1) induces transcription of [this gene product] [ExTRI, JASPAR, NTNU.Curated, RegNetwork, TRED, DoRothEA confidence C; PMID 7534293]
ESR1 (Estrogen receptor) regulates transcription of [this gene product] [HTRIdb; PMID 18414489]
Transcription factors without a cited paper, each regulates transcription of [this gene product]: E2F4 [PAZAR, ReMap, RegNetwork, TRED, DoRothEA confidence A]
Transcription factors without a cited paper, each induces transcription of [this gene product]: SP1 [ENCODE-proximal, RegNetwork, TFactS, TRED, TRRD, DoRothEA confidence A]
hsa-miR-16 targets the mRNA of [this gene product] [miRTarBase; PMID 23228472]
hsa-miR-199a-5p targets the mRNA of [this gene product] [miRTarBase; PMID 23228472]
hsa-miR-34c-5p targets the mRNA of [this gene product] [miRTarBase; PMID 23228472]
Dephosphorylation at Thr6 by PPM1D [DEPOD; PMID 15327777]
Phosphorylation at Ser12 by CDK1 [SIGNOR; PMID 18079698]; CCNB1 [SIGNOR; PMID 18079698]; CDK4 [SIGNOR; PMID 18079698]; CCND1 [SIGNOR; PMID 18079698]; CDK2 [HPRD, PhosphoSite, SIGNOR, phosphoELM; PMID 18079698]; CCNE2 [HPRD, PhosphoSite, SIGNOR, phosphoELM; PMID 18079698]; CCNA2 [SIGNOR; PMID 18079698]
Phosphorylation at Ser14 by CDK1 [SIGNOR; PMID 18079698]; CCNB1 [SIGNOR; PMID 18079698]; CDK4 [SIGNOR; PMID 18079698]; CCND1 [SIGNOR; PMID 18079698]; CDK2 [SIGNOR; PMID 18079698]; CCNE2 [SIGNOR; PMID 18079698]; CCNA2 [SIGNOR; PMID 18079698]
Phosphorylation at Ser23 by CDK1 [SIGNOR; PMID 18079698]; CCNB1 [SIGNOR; PMID 18079698]; CDK4 [SIGNOR; PMID 18079698]; CCND1 [SIGNOR; PMID 18079698]; CDK2 [PhosphoSite, SIGNOR; PMID 18079698]; CCNE2 [PhosphoSite, SIGNOR; PMID 18079698]; CCNA2 [SIGNOR; PMID 18079698]
Phosphorylation at Thr60 by CDK2 [KEA, PhosphoSite, SIGNOR; PMID 17570479, 18079698]; CCNE2 [KEA, PhosphoSite, SIGNOR; PMID 17570479, 18079698]; GSK3B [KEA, PhosphoSite, SIGNOR; PMID 17570479, 27875297]; CDK1 [SIGNOR; PMID 18079698]; CCNB1 [SIGNOR; PMID 18079698]; CDK4 [SIGNOR; PMID 18079698]; CCND1 [SIGNOR; PMID 18079698]; GSK3A [PhosphoSite, SIGNOR; PMID 27875297]
Phosphorylation at Ser64 by CDK1 [HPRD, PhosphoSite, SIGNOR, phosphoELM; PMID 18079698]; CCNB1 [HPRD, PhosphoSite, SIGNOR, phosphoELM; PMID 18079698]; GSK3A [PhosphoSite, SIGNOR; PMID 27875297]; CDK2 [PhosphoSite, SIGNOR; PMID 18079698]; GSK3B [PhosphoSite, SIGNOR; PMID 27875297]; CCNA2 [PhosphoSite, SIGNOR; PMID 18079698]
Binding partners, no direction known: PCNA [HINT, HPRD, LMPID, SPIKE; PMID 10393198, 12171929, 16189514]; RPA2 [DIP, HINT, HPRD, IntAct, Lit-BM-17, SPIKE; PMID 9045683, 10393198, 10982866, 11081631, 24910198, 24332808, 10872450, 16189514]

Intercellular roles and location: intracellular

Target: UNG
Identifier: P13051
Protein name: Uracil-DNA glycosylase